Pathway: dTTP biosynthesis
Organism: Francisella philomiragia subsp. philomiragia (strain ATCC 25017 / CCUG 19701 / FSC 153 / O#319-036)

Class: Pyrimidine metabolism

Member: Thymidylate synthase, gene thyA (Fphi_1432), UniProt B0TYI1, EC 2.1.1.45
  dUMP + (6R)-5,10-methylene-5,6,7,8-tetrahydrofolate = 7,8-dihydrofolate + dTMP [RHEA:12104]
  Location: Cytoplasm
  Function: Catalyzes the reductive methylation of 2'-deoxyuridine-5'-monophosphate (dUMP) to 2'-deoxythymidine-5'-monophosphate (dTMP) while utilizing 5,10-methylenetetrahydrofolate (mTHF) as the methyl donor and reductant in the reaction, yielding dihydrofolate (DHF) as a by-product. This enzymatic reaction provides an intracellular de novo source of dTMP, an essential precursor for DNA biosynthesis.
  Evidence for the pathway: by sequence model
